Myl10 (MGI:MGI:1891705)
GO-CAM causal activity model. Organism: Mus musculus.

Annotated activities:
- Myl10 has no recorded biological process [no data found: GO_REF:0000015]
- Myl10 has protein binding; input Dnm1; occurs in retina [physical interaction: PMID 23746204]
Other statements:
- Myl10 (located in mitochondrion) [high throughput direct assay: PMID 18614015]